Recon3D: genome-scale metabolic model of Homo sapiens
A model in the BiGG Models knowledgebase.

The model has 10600 reactions, 5835 metabolites and 2247 genes. Metabolites by compartment: cytosol 2125, extracellular space 1579, mitochondria 690, endoplasmic reticulum 571, peroxisome/glyoxysome 312, lysosome 234, golgi apparatus 228, nucleus 95, inner mitochondrial compartment 1.

Subsystems (reactions, genes):
- Transport, extracellular: 2651, 291
- Extracellular exchange: 1560, 0
- Fatty acid oxidation: 952, 90
- Drug metabolism: 573, 55
- Transport, mitochondrial: 453, 49
- Cholesterol metabolism: 242, 37
- Peptide metabolism: 242, 0
- Fatty acid synthesis: 239, 61
- Transport, endoplasmic reticular: 211, 16
- Bile acid synthesis: 185, 57
- Glycerophospholipid metabolism: 165, 120
- Nucleotide interconversion: 164, 112
- Transport, peroxisomal: 154, 14
- Intracellular demand: 151, 0
- Miscellaneous: 139, 126
- Sphingolipid metabolism: 133, 127
- Transport, lysosomal: 105, 26
- Transport, golgi apparatus: 98, 13
- Intracellular source/sink: 95, 0
- Tyrosine metabolism: 93, 54
- Eicosanoid metabolism: 93, 38
- Steroid metabolism: 90, 55
- Keratan sulfate degradation: 76, 11
- Transport, nuclear: 71, 4
- Glycosphingolipid metabolism: 71, 54
- Inositol phosphate metabolism: 65, 91
- Folate metabolism: 59, 15
- Glycine, serine, alanine, and threonine metabolism: 47, 29
- Blood group synthesis: 47, 13
- Vitamin A metabolism: 47, 41
- Methionine and cysteine metabolism: 46, 35
- Tryptophan metabolism: 45, 45
- Valine, leucine, and isoleucine metabolism: 45, 41
- Chondroitin synthesis: 45, 41
- Chondroitin sulfate degradation: 44, 10
- Glycolysis/gluconeogenesis: 42, 79
- Starch and sucrose metabolism: 42, 29
- Pentose phosphate pathway: 41, 23
- Arachidonic acid metabolism: 41, 48
- Urea cycle: 40, 24
- Arginine and proline metabolism: 40, 33
- Phosphatidylinositol phosphate metabolism: 40, 37
- Phenylalanine metabolism: 36, 33
- Pyrimidine catabolism: 34, 29
- Purine catabolism: 34, 30
- Aminosugar metabolism: 32, 31
- Pyruvate metabolism: 32, 42
- Lysine metabolism: 31, 43
- Heparan sulfate degradation: 27, 6
- NAD metabolism: 27, 29
- Androgen and estrogen synthesis and metabolism: 26, 46
- Fructose and mannose metabolism: 23, 31
- Keratan sulfate synthesis: 22, 20
- Pyrimidine synthesis: 21, 21
- Citric acid cycle: 20, 28
- Heme synthesis: 19, 10
- Ubiquinone synthesis: 18, 5
- O-glycan metabolism: 18, 24
- N-glycan synthesis: 18, 3
- Tetrahydrobiopterin metabolism: 18, 13
- Glutamate metabolism: 16, 16
- Glutathione metabolism: 16, 25
- Cytochrome metabolism: 15, 16
- Propanoate metabolism: 15, 43
- Purine synthesis: 15, 9
- Galactose metabolism: 14, 18
- Glyoxylate and dicarboxylate metabolism: 14, 29
- Histidine metabolism: 14, 20
- CoA synthesis: 14, 10
- Vitamin D metabolism: 13, 2
- Alanine and aspartate metabolism: 13, 14
- N-glycan degradation: 12, 11
- Biotin metabolism: 12, 2
- Dietary fiber binding: 12, 0
- Vitamin B6 metabolism: 11, 4
- Beta-Alanine metabolism: 10, 15
- Vitamin C metabolism: 10, 10
- Oxidative phosphorylation: 10, 101
- Vitamin B2 metabolism: 9, 10
- Triacylglycerol synthesis: 9, 21
- Linoleate metabolism: 9, 31
- Taurine and hypotaurine metabolism: 8, 6
- C5-branched dibasic acid metabolism: 8, 3
- Leukotriene metabolism: 8, 25
- ROS detoxification: 7, 4
- R group synthesis: 6, 0
- Thiamine metabolism: 6, 2
- N-glycan metabolism: 6, 6
- Hyaluronan metabolism: 5, 7
- Vitamin E metabolism: 5, 0
- Squalene and cholesterol synthesis: 5, 6
- Heme degradation: 4, 5
- CoA catabolism: 4, 7
- Biomass and maintenance functions: 4, 0
- Butanoate metabolism: 3, 9
- Limonene and pinene degradation: 3, 2
- D-alanine metabolism: 3, 3
- Exchange/demand reaction: 3, 3
- Nucleotide salvage pathway: 3, 2
- Hippurate metabolism: 2, 0
- Alkaloid synthesis: 1, 1
- Nucleotide sugar metabolism: 1, 1
- Nucleotide metabolism: 1, 1
- Protein formation: 1, 0
- Vitamin B12 metabolism: 1, 0
- Lipoate metabolism: 1, 1

Biomass reaction Generic Human Biomass Reaction: 0.505626 L-Alanine [cytosol] + 0.35926 L-Arginine [cytosol] + 0.279425 L-Asparagine [cytosol] + 0.352607 L-Aspartate [cytosol] + 20.7045 ATP [cytosol] + 0.020401 Chsterol c [cytosol] + 0.011658 Cardiolipin (homo sapiens) [cytosol] + 0.039036 CTP [cytosol] + 0.046571 L-Cysteine [cytosol] + 0.013183 DATP [nucleus] + 0.009442 DCTP [nucleus] + 0.009898 DGTP [nucleus] + 0.013091 DTTP [nucleus] + 0.275194 D-Glucose 6-phosphate [cytosol] + 0.325996 L-Glutamine [cytosol] + 0.385872 L-Glutamate [cytosol] + 0.538891 Glycine [cytosol] + 0.036117 GTP [cytosol] + 20.6508 H2O [cytosol] + 0.126406 L-Histidine [cytosol] + 0.286078 L-Isoleucine [cytosol] + 0.545544 L-Leucine [cytosol] + 0.592114 L-Lysine [cytosol] + 0.153018 L-Methionine [cytosol] + 0.023315 Phosphatidylinositol (homo sapiens) [cytosol] + 0.154463 Phosphatidylcholine (homo sapiens) [cytosol] + 0.055374 Phosphatidylethanolamine (homo sapiens) [cytosol] + 0.002914 Phosphatidylglycerol (homo sapiens) [cytosol] + 0.259466 L-Phenylalanine [cytosol] + 0.412484 L-Proline [cytosol] + 0.005829 Phosphatidylserine (homo sapiens) [cytosol] + 0.392525 L-Serine [cytosol] + 0.017486 Sphingomyelin (homo sapiens) [cytosol] + 0.31269 L-Threonine [cytosol] + 0.013306 L-Tryptophan [cytosol] + 0.159671 L-Tyrosine [cytosol] + 0.053446 UTP [cytosol] + 0.352607 L-Valine [cytosol] => 20.6508 ADP [cytosol] + 20.6508 H+ [cytosol] + 20.6508 Phosphate [cytosol]

Biomass reaction Biomass maintenance reaction without replication precursors: 0.50563 L-Alanine + 0.35926 L-Arginine + 0.27942 L-Asparagine + 0.35261 L-Aspartate + 20.7045 ATP + 0.020401 Chsterol c + 0.011658 Cardiolipin (homo sapiens) + 0.039036 CTP + 0.046571 L-Cysteine + 0.27519 D-Glucose 6-phosphate + 0.326 L-Glutamine + 0.38587 L-Glutamate + 0.53889 Glycine + 0.036117 GTP + 20.6508 H2O + 0.12641 L-Histidine + 0.28608 L-Isoleucine + 0.54554 L-Leucine + 0.59211 L-Lysine + 0.15302 L-Methionine + 0.023315 Phosphatidylinositol (homo sapiens) + 0.15446 Phosphatidylcholine (homo sapiens) + 0.055374 Phosphatidylethanolamine (homo sapiens) + 0.002914 Phosphatidylglycerol (homo sapiens) + 0.25947 L-Phenylalanine + 0.41248 L-Proline + 0.005829 Phosphatidylserine (homo sapiens) + 0.39253 L-Serine + 0.017486 Sphingomyelin (homo sapiens) + 0.31269 L-Threonine + 0.013306 L-Tryptophan + 0.15967 L-Tyrosine + 0.053446 UTP + 0.35261 L-Valine => 20.6508 ADP + 20.6508 H+ + 20.6508 Phosphate